BDNF and TrKB expression levels in patients with endometriosis and their associations with dysmenorrhoea
BDNF and TrKB expression levels in patients with endometriosis and their associations with dysmenorrhoea. Sha Wang, et al. J Ovarian Res. 2022;15:35. PMC8932107, F4

Diagram of the molecular mechanisms of BDNF. A BDNF functions via engagement of TrKB or p75. Neurotrophin/Trk signalling is regulated via connections among a variety of intracellular signalling cascades, including the MAPK pathway, PI-3 kinase pathway, and PLC pathway, transmitting positive signals that enhance survival and growth. On the other hand, p75 transmits both positive and negative signals. B BDNF may be synthesized in ectopic endometrium, which can promote the growth of nerve fibres and endometrial cells

Text mining of the figure suggests these Homo sapiens genes: BDNF, SHE, GRB2
